# EDN1
Type: protein
Organism: Homo sapiens
Identifier: P05305
Protein name: Endothelin-1

Targets:
- EDN1 up-regulates EDNRA by binding. PMID 16597412
- EDN1 up-regulates EDNRB by binding. PMID 16597412
- EDN1 increases the expression of MC1R by transcriptional regulation (indirect). PMID 9767234
- EDN1 increases the expression of MYH7 by transcriptional regulation (indirect). PMID 12847114